UDP-N-acetylmuramoyl-L-alanine---L-glutamate ligase
KEGG ortholog K23169
Symbol: murD2
EC: 6.3.2.53

Reactions catalysed:
* ATP + UDP-N-acetylmuramoyl-L-alanine + L-Glutamate <=> ADP + Orthophosphate + UDP-N-acetyl-alpha-D-muramoyl-L-alanyl-L-glutamate (R12272)

Pathways:
* Peptidoglycan biosynthesis (map00550)
* Metabolic pathways (map01100)

Functional classification:
* Enzymes > 6. Ligases > 6.3  Forming carbon-nitrogen bonds > 6.3.2  Acid-D-amino-acid ligases (peptide synthases) > 6.3.2.53  UDP-N-acetylmuramoyl-L-alanine---L-glutamate ligase

Cross-references:
* COG: COG0771

References:
* Feng R et al. A Glycopeptidyl-Glutamate Epimerase for Bacterial Peptidoglycan Biosynthesis. J Am Chem Soc 139:4243-4245 (2017) doi:10.1021/jacs.7b01221
